Ybx1: innate immunity interactions
Curated in InnateDB. Organism: Mus musculus.

Eed physically associates with Ybx1 (physical association). coimmunoprecipitation, stem cell, embryo, PMID 24457600